# Pentafunctional AROM polypeptide (gene (REFSEQ) PENTAFUNCTIONAL AROM POLYPEPTIDE, UniProt C5JKE6, HMDBP12865)

Organism: Blastomyces gilchristii SLH14081
EC: 4.2.3.4, 2.5.1.19, 2.7.1.71, 4.2.1.10, 1.1.1.25
Specific function: The AROM polypeptide catalyzes 5 consecutive enzymatic reactions in prechorismate polyaromatic amino acid biosynthesis.
Domains: SKI (PF01202), Shikimate_dh_N (PF08501), DHQ_synthase (PF01761), DHquinase_I (PF01487), EPSP_synthase (PF00275)

## Pathways
Biosynthesis of amino acids (map01230); Biosynthesis of secondary metabolites (map01110); chorismate biosynthesis; Phenylalanine, tyrosine and tryptophan biosynthesis (map00400)

## Associated metabolites
D-Erythrose

## Gene Ontology
Biological process: cellular amino acid biosynthetic process; aromatic amino acid family biosynthetic process; chorismate biosynthetic process
Cellular component: cytoplasm
Molecular function: metal ion binding; ATP binding; shikimate kinase activity; 3-dehydroquinate dehydratase activity; 3-dehydroquinate synthase activity; 3-phosphoshikimate 1-carboxyvinyltransferase activity; shikimate 3-dehydrogenase (NADP+) activity

## References
PMID 26439490